Candidate Homo sapiens genes, from OCR of the figure and alias matching: SIRT1, BDNF, YY1, PARP1, CTNNB1

Caption: The mechanisms of resveratrol promote neuroprotective and regenerative effects. (1) RSV enhances the production of BDNF through SIRT1/miRNA144/CREB/BDNF and PKA/CREB/BDNF pathways. (2) RSV promotes DNA damage repair via the PARP1 pathway while mitigating the inhibitory effect of NAD+ depletion on SIRT1 activity. (3) cis-RSV facilitates PARP1-mediated DNA repair by binding to TyrRS and mimicking a “tyrosine-free” conformation, whereas trans-RSV inhibits the TyrRS/PARP1 function by simulating a “tyrosine-bound” conformation. (4) RSV promotes adult hippocampal neurogenesis through the Wnt/β-catenin and PI3K/AKT/GSK-3β/β-catenin signaling pathways. cAMP, cyclic adenosine monophosphate; PDE4, phosphodiesterase 4; 5′AMP, 5′-adenosine monophosphate; PKA, protein kinase A; CREB, cAMP response element-binding protein; BDNF, brain-derived neurotrophic factor; SIRT1, sirtuin 1; YY1, Yin Yang 1; RSV, resveratrol; AMPK, AMP-activated protein kinase; NAD+, nicotinamide adenine dinucleotide; PARP1, Poly(ADP-ribose) Polymerase 1; cis-RSV, cis-resveratrol; trans-RSV, trans-resveratrol; TyrRS, tyrosyl-tRNA synthetase; PI3K, phosphatidylinositol 3-kinase; AKT, protein kinase B; LRP, low-density lipoprotein receptor-related protein; GSK-3β, glycogen synthase kinase-3β
Paper: The Multi-Dimensional Action Map of Resveratrol Against Alzheimer’s Disease: Mechanism Integration and Treatment Strategy Optimization. Yichen Liu, et al. Nutrients. 2025 Nov;17(21). PMC12608997, F4
Pathway figure: Mechanisms of resveratrol promote neuroprotective and regenerative effects
